Bacterial manipulation of host pro-survival pathway
Cell death and infection: A double-edged sword for host and pathogen survival. Hiroshi Ashida, et al. J Cell Biol. 2011 Dec 12;195(6):931-942. PMC3241725, F3

Bacterial manipulation of host pro-survival pathway. M. tuberculosis activates host anti-apoptotic signaling by up-regulating the anti-apoptosis genes Mcl-1, bfl1, and FLIP. NuoG dampens Nox2-mediated host signaling, resulting in the inhibition of apoptosis. Legionella deliver LegK1 and LnaB, which enhance the pro-survival activity of NF-κB. Shigella invasion of the epithelium results in mitochondria permeability transition (MPT)−dependent ROS production and necrosis-like cell death, which is counterbalanced by the NOD1−RIP2−NF-κB−Bcl2 pro-survival pathway. PGN, peptidoglycan. Salmonella deliver SopB and AvrA via the T3SS, and they inhibit apoptosis by activating the PI3K–Akt pro-survival pathway via inositol phosphate activity and by preventing JNK pro-cell death signaling via acetyltransferase activity, respectively. EPEC also targets JNK signaling by delivering NleD, which uses its metalloprotease activity to cleave JNK, thereby inhibiting cell death.

Possible Homo sapiens genes, matched automatically to the figure's text: NOD1, BNIP3, BCL2, CASP3
